# S-adenosyl-L-methionine:3'O-tricetin 5'-O-methyltransferase
KEGG reaction R09613

Equation
S-Adenosyl-L-methionine + 3'-O-Methyltricetin <=> S-Adenosyl-L-homocysteine + Tricin

Compounds
S-Adenosyl-L-methionine (C00019, C15H22N6O5S)
S-Adenosyl-L-homocysteine (C00021, C14H20N6O5S)
Tricin (C10193, C17H14O7)
3'-O-Methyltricetin (C19739, C16H12O7)

Substrate-product pairs
S-Adenosyl-L-methionine / S-Adenosyl-L-homocysteine (RC00003)
Tricin / 3'-O-Methyltricetin (RC00392)

Enzymes
tricetin 3',4',5'-O-trimethyltransferase (EC 2.1.1.169)
tricin synthase (EC 2.1.1.175)

Comment
second step of two-step reaction (see R09611, R09612+R09613)
second step of three-step reaction (see R09679, R09612+R09613+R09678)

Cross-references
RHEA: 27500
